MNXR179239: nitrosolylation of glutathione

Reaction: S-nitrosoglutathione = nitric oxide + glutathione
Not balanced or not checked.

The same reaction in each source database:
- ModelSEED rxn30499 (nitrosolylation of glutathione; NITGTHN): GSH + NO = H+ + GSNO
